Relations of Homo sapiens CXXC1 in Comparative Toxicogenomics Database, through Pathway Commons
This database curates links between chemicals and genes. Its gene-to-gene pairs are inferred by rule, often only because both genes are linked to the same chemical, so the cited papers may not show a direct effect.

CXXC1 has its expression controlled by INS [PMID 28628672].
CXXC1 is affected by 3-isobutyl-1-methyl-7H-xanthine [PMID 28628672]; 4,4'-sulfonyldiphenol [PMID 28628672]; Arsenic [PMID 25304211]; CGP 52608 [PMID 28238834]; FR900359 [PMID 37730182]; Selenium [PMID 19244175]; Zinc deficiency [PMID 22171008]; acrolein [PMID 32699268]; all-trans-retinoic acid [PMID 33167477]; alpha-pinene [PMID 32699268]; amosite asbestos [PMID 29626692]; aristolochic acid A [PMID 33212167]; asbestos [PMID 22076105]; caffeine [PMID 35688186]; copper(II) sulfate [PMID 19549813]; dexamethasone [PMID 28628672]; doxorubicin [PMID 29803840]; fulvestrant [PMID 31601247]; indometacin [PMID 28628672]; manganese(II) chloride [PMID 27913844]; ozone [PMID 32699268]; sunitinib [PMID 31533062]; triclosan [PMID 30510588]; valproic acid [PMID 23179753, 25979313]; volatile organic compound [PMID 32699268].
CXXC1 is in a complex with RORA.